Oxidative phosphorylation in Albinaria caerulea (Land snail)

Class: Energy metabolism

Member: Cytochrome c oxidase subunit 1, gene COI, UniProt P48887, EC 7.1.1.9
  4 Fe(II)-[cytochrome c] + O2 + 8 H(+)(in) => 4 Fe(III)-[cytochrome c] + 2 H2O + 4 H(+)(out) [RHEA:11436]
  Cofactors: heme, Cu cation
  Location: Mitochondrion inner membrane; Multi-pass membrane protein
  Evidence for the pathway: by similarity
